# Actin filaments;Cytosol;Nucleoplasm
Organism: Homo sapiens
Source: HPA subcellular, main location

Members (2):
- MAP3K10, SEPTIN5